SYT17 (synaptotagmin XVII)
Signalling relations curated in SPIKE. Organism: Homo sapiens.

- Interacts with: CHMP4A (Y2H) [PMID 17145710]; TSC22D4 (Y2H) [PMID 16189514, 17145710]; CCDC85B (Y2H) [PMID 16189514]; APTX (Y2H) [PMID 16713569, 17145710]; NINL (Y2H) [PMID 16189514]; MDP1 (Y2H) [PMID 16189514]